Kinetic measurements of one enzymatic reaction
Plasmodium falciparum: protein acetyllysine N-acetyltransferase (EC 2.3.1.286), PF3D7_0617900 (C6KT19), Sir2A (Q8IE47). Source: Plasmodium falciparum Sir2 is an NAD+-dependent deacetylase and an acetyllysine-dependent and acetyllysine-independent NAD+ glycohydrolase (PMID 18729382).
  forward direction; rate law Michaelis-Menten; recombinant; 30 °C; kcat 0.0019 ± 0.0001 s^-1, concentration(acetylated Histone H3-peptide) 0 to 0.0008 M, concentration(unknown compound) 2e-06 to 4e-06 M, Km(acetylated Histone H3-peptide) 0.000228 ± 2.8e-05 M, concentration(NAD+) 0.0004 M

Reaction: NAD+ + H2O + acetylated Histone H3-peptide <-> Nicotinamide + ADPribose + acetylated Histone H3-peptide (SABIO-RK)